Relations of Homo sapiens MIR4436B1 in Comparative Toxicogenomics Database, through Pathway Commons

MIR4436B1 is affected by chromium(6+) [PMID 35101437]; decabromodiphenyl ether [PMID 34166751]; sodium arsenite [PMID 28972549].